Complex: rcsB DNA-binding transcription factor homodimer
Organism: Escherichia coli K-12
Complex Portal accession: CPX-5765
Assembly: Heterodimer

Transcription factor complex activated by phosphorylation on Asp-56 of rcsB by the Rcs phosphorelay system. Regulates the expression of rprA, which encoding a small RNA that positively regulates translation of the general stress sigma factor, RpoS (P13445).

Properties: Binds to DNA as an asymmetric dimer. Phosphorylation enhances rcsB DNA binding affinity and may also facilitate interaction with RNA polymerase and thus activate transcription.

Gene Ontology: transcription factor complex (GO:0005667); sequence-specific DNA binding (GO:0043565); DNA-binding transcription activator activity (GO:0001216); positive regulation of transcription, DNA-templated (GO:0045893)

Components:
1. rcsB (Transcriptional regulatory protein RcsB, UniProt P0DMC7), 2 copies

PDB structures: 5I4C, 5VXN, 5w43
Evidence: physical interaction evidence used in manual assertion (ECO:0000353); intact:EBI-25590768
References: PMID 26635367, PMID 29897834, PMID 29487239